lps-mediated response enabled by ripk3 (D.rerio)
GO-CAM causal activity model. Organism: Danio rerio.

Activities:
1. activity of ripk3 [mutant phenotype: PMID 35220408]
   is causally upstream of or within response to lipopolysaccharide [mutant phenotype: PMID 35220408]

Gene products: ripk3